One subsystem of Yilmaz2016 - Genome scale metabolic model - Caenorhabditis elegans (iCEL1273) (BioModels MODEL1604210000), a genome-scale metabolic model of Caenorhabditis elegans: 11 reactions and 9 genes.

1. UDP-glucose 4-epimerase
   UDPglucose ⇌ UDPgalactose  (cytosol)
   Genes: gale-1

2. UDP-glucose:alpha-D-galactose-1-phosphate uridylyltransferase
   alpha-D-Galactose 1-phosphate + UDPglucose ⇌ D-Glucose 1-phosphate + UDPgalactose  (cytosol)
   Genes: ZK1058.3

3. Lactose galactohydrolase
   H2O + Lactose → D-Galactose + D-Glucose  (cytosol)
   Genes: bgal-1 [T19B10.3]

4. ATP:D-galactose 1-phosphotransferase
   ATP + D-Galactose → ADP + alpha-D-Galactose 1-phosphate + H+  (cytosol)
   Genes: tag-96

5. galactitol:NAD+ 1-oxidoreductase
   D-Galactose + H+ + NADH ⇌ Galactitol + NAD+  (cytosol)
   Genes: Y39G8B.1

6. galactitol:NADP+ 1-oxidoreductase
   D-Galactose + H+ + NADPH ⇌ Galactitol + NADP+  (cytosol)
   Genes: Y39G8B.1

7. galactitol drain
   Galactitol [cytosol] → Galactitol [extracellular]
   Genes: ND

8. Stachyose galactohydrolase
   Stachyose + H2O ⇌ Raffinose + D-Galactose  (cytosol)
   Genes: gana-1

9. Raffinose galactohydrolase
   Raffinose + H2O → D-Galactose + Sucrose  (cytosol)
   Genes: gana-1

10. sucrose glucohydrolase
   H2O + Sucrose → D-Fructose + D-Glucose  (cytosol)
   Genes: aagr-1 or aagr-2

11. melibiose galactohydrolase
   Melibiose + H2O → D-Galactose + D-Glucose  (cytosol)
   Genes: gana-1

Genes: tag-96, ZK1058.3, gale-1, Y39G8B.1, aagr-1, aagr-2, bgal-1, gana-1, ND

Subsystem: Galactose metabolism